chitobiose
organism not stated, Comparative Toxicogenomics Database, MeSH C032438

Chitobiose analog results in decreased activity of protein:
- NGLY1 (PMID 19072094)
